Cimetidine
Canis lupus familiaris, Comparative Toxicogenomics Database, MeSH D002927

Cimetidine results in decreased activity of protein:
- SLC22A2 (PMID 36669674)

Effects on cell and tissue processes:
- Cimetidine inhibits the reaction [[Clonidine co-treated with Theophylline] results in increased lipid catabolic process], in Adipocytes (PMID 7224722)
- Cimetidine results in decreased regulation of blood pressure, in Cardiovascular System (PMID 2085336)
- Cimetidine results in decreased regulation of blood pressure, in Blood Vessels (PMID 6093212)
- Cimetidine results in decreased regulation of heart rate, in Heart (PMID 2085336)
- Cimetidine affects vasodilation, in Blood Vessels (PMID 6093212)
